Pathway figure: Formation and release of malicious exosomes
Paper: Tumor Microenvironment Modulation via Gold Nanoparticles Targeting Malicious Exosomes: Implications for Cancer Diagnostics and Therapy. Catarina Roma-Rodrigues, et al. Int J Mol Sci. 2017 Jan;18(1):162. PMC5297795, F1
Possible Mus musculus genes, matched automatically to the figure's text: Rab7, Rab27a, Rab27b

Caption: Formation and release of malicious exosomes. Exosomes are formed in the endosomal pathway. Early exosomes’ maturation occurs while they migrate from the cell periphery towards the nucleus by the formation of intraluminal vesicles (ILV) in a process mediated by endosomal sorting complexes required for transport (ESCRT) and auxiliary proteins (left image) []. Late endosomes, or multivesicular bodies (MVB), migrate to the periphery and ultimately will fuse with the membrane releasing the intraluminal vesicles (ILVs), which are then called exosomes. The migration process of the endosomes is mediated by different proteins belonging to the Rab GTPases family.
